Potential mechanisms by which SHP-1 regulates mast cell development and function
Tyrosine phosphatase SHP-1 in allergic and anaphylactic inflammation. Zhou Zhu, et al. Immunol Res. ;47(1-3):3-13. PMC2954886, F1

Schematic illustration of potential mechanisms by which SHP-1 regulates mast cell development and function. SHP-1 can bind to FcεRI and down-regulates its signaling after cross-linking induced by antigen and IgE, thus to control mast cell degranulation. In the process, SHP-1 may bind the adapter molecule LAT2. SHP-1 is also recruited to c-Kit when its ligand SCF is recognized. Through this interaction, SHP-1 is able to regulate mast cell differentiation, maturation, and survival, since c-Kit is essential for mast cells. The c-Kit signaling is largely through the PI3 kinase pathway. SHP-1 may be a target for intracellular oxidants, but SHP-1 may also be able to control oxidant-induced Th2 cytokine production by mast cells. This process is potentially regulated by the NF-κB signaling pathway. Finally, SHP-1 is a negative regulator of endotoxin (LPS)-induced mast cell production of IL-13. However, this regulation is independent of oxidant stress and NF-κB but possibly involves the MAP kinase signaling pathway. The up-regulation of anti-apoptotic gene Bcl-2 in the absence of SHP-1 regulation is able to increase the survival of mast cells, probably by a mechanism that keeps the cells in the G0/G1 phase of the cell cycle that slows down cell proliferation

Text mining of the figure suggests these Homo sapiens genes: KITLG, IGHE, LAT2, SLC7A6, SLC7A8, KIT, PTPN6, PIK3CA, PIK3CB, PIK3CD, PIK3CG, PIK3R3, PIK3R4, PIK3R5, PIK3R6, PIK3R1, PIK3R2, IL4, TLR4, NFKB1, IL13, CCL11, CCL24, CCL26, MAPK1, MAPK3, MAPK11, MAPK12, MAPK13, MAPK14, MAPK8, MAPK9, MAPK10, SPACA9, SPG21
